SynGO synapse annotation of comt
Organism: Drosophila melanogaster
Type: Gene Ontology causal activity model
Rationale: Littleton et al used a Drosophila temperature-sensitive paralytic mutation in NSF (termed "comatose") that slowly blocks synaptic transmission while syntaxin and SNARE complexes accumulate on synaptic vesicles. Figure 4 shows that increased temperature leads to accumulation of 70S SNARE assembled SNARE complex. These findings suggest that NSF mediates disassembly of the SNARE complex after fusion, and that disassembly is required for the re-generation of the SNARE-fusion machinery.. Experimental description: Flies were cultured on standard medium at 23°C. syx3-69 was generated in an F2 EMS screen for paralytic mutations on the third chromosome (marked with st) and mapped to 3-81 by recombination with Gl Sb H and Pr Dr chromosomes.

Annotated activities:
1. activity of comt [cell fractionation, knockout, qualitative western immunoblotting: PMID 9728921]
   part of: synaptic vesicle cycle [PMID 9728921]

Gene products: comt